Pathway: tricarboxylic acid cycle
Organism: Xanthomonas oryzae pv. oryzae (strain KACC10331 / KXO85)

Class: Carbohydrate metabolism

Sub-pathway: succinate from succinyl-CoA (ligase route)
Step 1 of 1: Succinate--CoA ligase [ADP-forming] subunit beta, gene sucC (XOO1593), UniProt Q5H2H4, EC 6.2.1.5
  succinyl-CoA + ADP + phosphate => succinate + ATP + CoA [RHEA:17661]
  succinyl-CoA + GDP + phosphate => GTP + succinate + CoA [RHEA:22120]
  Cofactors: Mg(2+)
  Function: Succinyl-CoA synthetase functions in the citric acid cycle (TCA), coupling the hydrolysis of succinyl-CoA to the synthesis of either ATP or GTP and thus represents the only step of substrate-level phosphorylation in the TCA. The beta subunit provides nucleotide specificity of the enzyme and binds the substrate succinate, while the binding sites for coenzyme A and phosphate are found in the alpha subunit.
  Evidence for the pathway: by sequence model
